A KEGG ortholog group

[Reactions catalysed]
- UTP + N-Acetyl-alpha-D-glucosamine 1-phosphate <=> Diphosphate + UDP-N-acetyl-alpha-D-glucosamine (R00416)
- UTP + N-Acetyl-alpha-D-galactosamine 1-phosphate <=> Diphosphate + UDP-N-acetyl-D-galactosamine (R10183)

[Pathways]
- Amino sugar and nucleotide sugar metabolism (map00520)
- O-Antigen nucleotide sugar biosynthesis (map00541)
- Metabolic pathways (map01100)
- Biosynthesis of nucleotide sugars (map01250)

[Modules]
- UDP-GlcNAc biosynthesis, eukaryotes, Fru-6P => UDP-GlcNAc (M00892)
- UDP-GlcNAc biosynthesis, prokaryotes, Fru-6P => UDP-GlcNAc (M00909)
- UDP-GlcNAc biosynthesis, GlcNAc => UDP-GlcNAc (M01003)

[Functional classification]
- Enzymes > 2. Transferases > 2.7  Transferring phosphorus-containing groups > 2.7.7  Nucleotidyltransferases > 2.7.7.23  UDP-N-acetylglucosamine diphosphorylase
- Enzymes > 2. Transferases > 2.7  Transferring phosphorus-containing groups > 2.7.7  Nucleotidyltransferases > 2.7.7.83  UDP-N-acetylgalactosamine diphosphorylase

Name of this ortholog: UDP-N-acetylglucosamine/UDP-N-acetylgalactosamine diphosphorylase
KEGG ortholog K00972
Symbol: UAP1
EC: 2.7.7.23, 2.7.7.83

[Genes in model organisms]
- Homo sapiens (human): UAP1, UAP1L1
- Mus musculus (house mouse): Uap1, Uap1l1
- Drosophila melanogaster (fruit fly): mmy
- Caenorhabditis elegans (nematode): C36A4.4
- Saccharomyces cerevisiae (budding yeast): QRI1
- Arabidopsis thaliana (thale cress): GlcNAc1pUT1, GlcNAc1pUT2
- Rattus norvegicus (rat): Uap1l1, Uap1l2, Uap1
- Danio rerio (zebrafish): uap1, uap1l1
- Schizosaccharomyces pombe (fission yeast): uap1
- Oryza sativa japonica (Japanese rice): 4336977, 4344934

[Cross-references]
- GO: 0003977 0052630

[References]
- Peneff C et al. Crystal structures of two human pyrophosphorylase isoforms in complexes with UDPGlc(Gal)NAc: role of the alternatively spliced insert in the enzyme oligomeric assembly and active site architecture. EMBO J 20:6191-202 (2001) doi:10.1093/emboj/20.22.6191
